N4BP3: pathway-derived functional interactions
Reactome functional interaction network. Organism: Homo sapiens.

- N4BP3 is acted on by [expression control] PAX5.